EC 3.1.26.13: retroviral ribonuclease H (BRENDA) (part 4 of 13)
Reaction: Endohydrolysis of RNA in RNA/DNA hybrids. Three different cleavage modes: 1. sequence-specific internal cleavage of RNA. Human immunodeficiency virus type 1 and Moloney murine leukemia virus enzymes prefer to cleave the RNA strand one nucleotide away from the RNA-DNA junction. 2. RNA 5'-end directed cleavage 13-19 nucleotides from the RNA end. 3. DNA 3'-end directed cleavage 15-20 nucleotides away from the primer terminus.

Inhibitors (-) (continued):
- 2-(2-benzylsulfanyl-1-hydroxy-1-methyl-ethyl)-5,7-dihydroxy-9-methyl-1,2,3,4-tetrahydrobenzocyclohepten-6-one; Human immunodeficiency virus 1 [Chung 2011]
- 2-(2-bromobenzamido)-N-(pyridin-2-yl)-5,6,7,8-tetrahydro-4H-cyclohepta[b]thiophene-3-carboxamide; Human immunodeficiency virus type 1 group M subtype B [Corona 2016]
- 2-(2-chloro-4-fluorobenzamido)-N-(pyridin-2-yl)-5,6,7,8-tetrahydro-4H-cyclohepta[b]thiophene-3-carboxamide; Human immunodeficiency virus type 1 group M subtype B [Corona 2016]
- 2-(2-chlorobenzamido)-N-(pyridin-2-yl)-5,6,7,8-tetrahydro-4H-cyclohepta[b]thiophene-3-carboxamide; Human immunodeficiency virus type 1 group M subtype B [Corona 2016]
- 2-(2-cyclohexylacetamido)-N-(pyridin-2-yl)-5,6,7,8-tetrahydro-4H-cyclohepta[b]thiophene-3-carboxamide; Human immunodeficiency virus type 1 group M subtype B [Corona 2016]
- 2-(2-diethylamino-1-hydroxy-1-methyl-ethyl)-5,7-dihydroxy-9-methyl-1,2,3,4-tetrahydrobenzocyclohepten-6-one; Human immunodeficiency virus 1 [Chung 2011]
- 2-(2-ethanesulfonyl-1-hydroxy-1-methyl-ethyl)-5,7-dihydroxy-9-methyl-1,2,3,4-tetrahydrobenzocyclohepten-6-one; Human immunodeficiency virus 1 [Chung 2011]
- 2-(2-ethylsulfanyl-1-hydroxy-1-methyl-ethyl)-5,7-dihydroxy-9-methyl-1,2,3,4-tetrahydrobenzocyclohepten-6-one; Human immunodeficiency virus 1 [Chung 2011]
- 2-(2-fluorobenzamido)-5,6,7,8-tetrahydro-4H-cyclohepta[b]thiophene-3-carboxamide; Human immunodeficiency virus type 1 group M subtype B [Corona 2016]
- 2-(2-fluorobenzamido)-5,6,7,8-tetrahydro-4H-cyclohepta[b]thiophene-3-carboxylic acid; Human immunodeficiency virus type 1 group M subtype B [Corona 2016]
- 2-(2-fluorobenzamido)-N-(pyridin-2-yl)-5,6,7,8-tetrahydro-4H-cyclohepta[b]thiophene-3-carboxamide; Human immunodeficiency virus type 1 group M subtype B [Corona 2016]
- 2-(2-methoxybenzamido)-N-(pyridin-2-yl)-5,6,7,8-tetrahydro-4H-cyclohepta[b]thiophene-3-carboxamide; Human immunodeficiency virus type 1 group M subtype B [Corona 2016]
- 2-(2-methylbenzamido)-N-(pyridin-2-yl)-5,6,7,8-tetrahydro-4H-cyclohepta[b]thiophene-3-carboxamide; Human immunodeficiency virus type 1 group M subtype B [Corona 2016]
- 2-(2-nitrobenzamido)-N-(pyridin-2-yl)-5,6,7,8-tetrahydro-4H-cyclohepta[b]thiophene-3-carboxamide; Human immunodeficiency virus type 1 group M subtype B [Corona 2016]
- 2-(3,4-dichlorobenzyl)-5,6-dihydroxypyrimidine-4-carboxylic acid; Human immunodeficiency virus 1 [Beilhartz 2010]
- 2-(3,4-dichlorobenzyl)-5,6-dihydroxypyrimidine-4-carboxylic acid (inhibition of enzymatic activity, but no antiviral effect); Human immunodeficiency virus 1 [Kirschberg 2009]
- 2-(3,4-dihydroxybenzamido)-N-(pyridin-2-yl)-5,6,7,8-tetrahydro-4H-cyclohepta[b]thiophene-3-carboxamide; Human immunodeficiency virus type 1 group M subtype B [Corona 2016]
- 2-(3,4-dihydroxyphenyl)-3,5,6,7,8,9-hexahydro-4H-cyclohepta[4,5]thieno[2,3-d]pyrimidin-4-one; Human immunodeficiency virus type 1 group M subtype B [Corona 2016]
- 2-(3,4-dimethoxybenzamido)-N-(pyridin-2-yl)-5,6,7,8-tetrahydro-4H-cyclohepta[b]thiophene-3-carboxamide; Human immunodeficiency virus type 1 group M subtype B [Corona 2016]
- 2-(3,5-dimethylphenyl)-2-(3-(ethoxymethyl)-1-hydroxy-2,6-dioxo-1,2,3,6-tetrahydropyrimidin-4-yl)acetonitrile; Human immunodeficiency virus 1 [Tang 2019]
- 2-(3-bromo-4-methoxybenzyl)-5,6-dihydroxypyrimidine-4-carboxylic acid (inhibition of enzymatic activity, but no antiviral effect); Human immunodeficiency virus 1 [Kirschberg 2009]
- 2-(3-fluorobenzamido)-N-(pyridin-2-yl)-5,6,7,8-tetrahydro-4H-cyclohepta[b]thiophene-3-carboxamide; Human immunodeficiency virus type 1 group M subtype B [Corona 2016]
- 2-(3-phenylpropanamido)-N-(pyridin-2-yl)-5,6,7,8-tetrahydro-4H-cyclohepta[b]thiophene-3-carboxamide; Human immunodeficiency virus type 1 group M subtype B [Corona 2016]
- 2-(4-aminobenzamido)-N-(pyridin-2-yl)-5,6,7,8-tetrahydro-4H-cyclohepta[b]thiophene-3-carboxamide; Human immunodeficiency virus type 1 group M subtype B [Corona 2016]
- 2-(4-chlorobenzamido)-N-(pyridin-2-yl)-5,6,7,8-tetrahydro-4H-cyclohepta[b]thiophene-3-carboxamide; Human immunodeficiency virus type 1 group M subtype B [Corona 2016]
- 2-(4-fluorobenzamido)-N-(pyridin-2-yl)-5,6,7,8-tetrahydro-4H-cyclohepta[b]thiophene-3-carboxamide; Human immunodeficiency virus type 1 group M subtype B [Corona 2016]
- 2-(4-nitrobenzamido)-N-(pyridin-2-yl)-5,6,7,8-tetrahydro-4H-cyclohepta[b]thiophene-3-carboxamide; Human immunodeficiency virus type 1 group M subtype B [Corona 2016]
- 2-([1,1'-biphenyl]-4-yl)-2-(3-(ethoxymethyl)-1-hydroxy-2,6-dioxo-1,2,3,6-tetrahydro pyrimidin-4-yl)acetonitrile; Human immunodeficiency virus 1 [Tang 2019]
- 2-(tert-butylamino)-2-oxoethyl 5-nitrofuran-2-carboxylate; Human immunodeficiency virus 1 [Yanagita 2011]
- 2-[(2,3,4-trichlorophenyl)amino]-2-oxoethyl dibenzylcarbamodithioate inhibitor indentified by FRET-based high-throughput screening assay; Human immunodeficiency virus 1 [Di Grandi 2010]
- 2-[(2,4-dichlorophenyl)amino]-2-oxoethyl dibenzylcarbamodithioate; Human immunodeficiency virus 1 [Di Grandi 2010]
- 2-[(2,4-dimethylphenyl)amino]-2-oxoethyl dibenzylcarbamodithioate inhibitor indentified by FRET-based high-throughput screening assay; Human immunodeficiency virus 1 [Di Grandi 2010]
- 2-[(2-bromo-5-chloro-1-benzothiophen-3-yl)methyl]-5,6-dihydroxypyrimidine-4-carboxylic acid; Human immunodeficiency virus 1 [Ilina 2012]
- 2-[(2-methoxy-5-methylphenyl)amino]-2-oxoethyl benzyl(phenyl)carbamodithioate; Human immunodeficiency virus 1 [Di Grandi 2010]
- 2-[(2-methyl-1-phenylpropan-2-yl)amino]-2-oxoethyl 5-nitrofuran-2-carboxylate; Human immunodeficiency virus 1 [Yanagita 2011]
- 2-[(2-methylbutan-2-yl)amino]-2-oxoethyl 5-nitrofuran-2-carboxylate; Human immunodeficiency virus 1 [Yanagita 2011]
- 2-[(3,4-dichlorophenyl)methyl]-5,6-dihydroxypyrimidine-4-carboxylic acid; Human immunodeficiency virus 1 [Tang 2019]
- 2-[(3-cyanophenyl)amino]-2-oxoethyl benzyl(phenyl)carbamodithioate; Human immunodeficiency virus 1 [Di Grandi 2010]
- 2-[(3-cyanophenyl)amino]-2-oxoethyl dibenzylcarbamodithioate; Human immunodeficiency virus 1 [Di Grandi 2010]
- 2-[(4-hydroxybenzyl)(tetrahydrofuran-2-ylmethyl)amino]-2-oxoethyl 5-nitrofuran-2-carboxylate; Human immunodeficiency virus 1 [Yanagita 2011]
- 2-[(cyclohexanecarbonyl)amino]-N-(pyridin-2-yl)-5,6,7,8-tetrahydro-4H-cyclohepta[b]thiophene-3-carboxamide; Human immunodeficiency virus type 1 group M subtype B [Corona 2016]
- 2-[2-(2-fluoro-benzylamino)-1-hydroxy-1-methyl-ethyl]-5,7-dihydroxy-9-methyl-1,2,3,4-tetrahydrobenzocyclohepten-6-one; Human immunodeficiency virus 1 [Chung 2011]
- 2-[2-(4-bromophenyl)-2-oxoethoxy]-9,10-dioxo-9,10-dihydroanthracen-1-yl acetate; Human immunodeficiency virus 1 [Esposito 2011]
- 2-[2-(biphenyl-4-yl)-2-oxoethoxy]-9,10-dioxo-9,10-dihydroanthracen-1-yl acetate; Human immunodeficiency virus 1 [Esposito 2011]
- 2-[3-(4-chlorophenyl)propanamido]-N-(pyridin-2-yl)-5,6,7,8-tetrahydro-4H-cyclohepta[b]thiophene-3-carboxamide; Human immunodeficiency virus type 1 group M subtype B [Corona 2016]
- 2-[3-(4-fluorophenyl)propanamido]-N-(pyridin-2-yl)-5,6,7,8-tetrahydro-4H-cyclohepta[b]thiophene-3-carboxamide; Human immunodeficiency virus type 1 group M subtype B [Corona 2016]
- 2-[4-benzyl-5-(benzylsulfanyl)-4H-1,2,4-triazol-3-yl]pyridine inhibitor indentified by FRET-based high-throughput screening assay; Human immunodeficiency virus 1 [Di Grandi 2010]
- 2-[4-benzyl-5-[(pyridin-4-ylmethyl)sulfanyl]-4H-1,2,4-triazol-3-yl]pyridine; Human immunodeficiency virus 1 [Di Grandi 2010]
- 2-[[2-(acetyloxy)benzyl](tert-butyl)amino]-2-oxoethyl 5-nitrofuran-2-carboxylate; Human immunodeficiency virus 1 [Yanagita 2011]
- 2-[[4-(acetyloxy)benzyl](tert-butyl)amino]-2-oxoethyl 5-nitrofuran-2-carboxylate; Human immunodeficiency virus 1 [Yanagita 2011]
- 2-[[4-(benzyloxy)benzyl](tert-butyl)amino]-2-oxoethyl 5-nitrofuran-2-carboxylate; Human immunodeficiency virus 1 [Yanagita 2011]
- 2-[benzyl(tetrahydrofuran-2-ylmethyl)amino]-2-oxoethyl 5-nitrofuran-2-carboxylate; Human immunodeficiency virus 1 [Yanagita 2011]
- 2-[bis(4-methoxyphenyl)(phenyl)methoxy]ethyl 2-cyanoethyl dipropan-2-ylphosphoramidoite; Moloney murine leukemia virus [Kumar 2010]
- 2-[tert-butyl(2-phenylethyl)amino]-2-oxoethyl 5-nitrofuran-2-carboxylate; Human immunodeficiency virus 1 [Yanagita 2011]
- 2-[tert-butyl(3-nitrobenzyl)amino]-2-oxoethyl 5-nitrofuran-2-carboxylate; Human immunodeficiency virus 1 [Yanagita 2011]
- 2-[tert-butyl(3-oxo-3-phenylpropyl)amino]-2-oxoethyl 5-nitrofuran-2-carboxylate; Human immunodeficiency virus 1 [Yanagita 2011]
- 2-[tert-butyl(3-phenylpropyl)amino]-2-oxoethyl 5-nitrofuran-2-carboxylate; Human immunodeficiency virus 1 [Yanagita 2011]
- 2-[tert-butyl(4-fluorobenzyl)amino]-2-oxoethyl 5-nitrofuran-2-carboxylate; Human immunodeficiency virus 1 [Yanagita 2011]
- 2-[tert-butyl(4-methoxybenzyl)amino]-2-oxoethyl 5-nitrofuran-2-carboxylate; Human immunodeficiency virus 1 [Yanagita 2011]
- 2-[tert-butyl(4-nitrobenzyl)amino]-2-oxoethyl 5-nitrofuran-2-carboxylate; Human immunodeficiency virus 1 [Yanagita 2011]
- 2-[tert-butyl(pentafluorobenzyl)amino]-2-oxoethyl 5-nitrofuran-2-carboxylate; Human immunodeficiency virus 1 [Yanagita 2011]
- 2-[tert-butyl(phenyl)amino]-2-oxoethyl 5-nitrofuran-2-carboxylate; Human immunodeficiency virus 1 [Yanagita 2011]
- 2-[tert-butyl[2-(trifluoromethyl)benzyl]amino]-2-oxoethyl 5-nitrofuran-2-carboxylate; Human immunodeficiency virus 1 [Yanagita 2011]
- 2-[tert-butyl[3-(trifluoromethyl)benzyl]amino]-2-oxoethyl 5-nitrofuran-2-carboxylate; Human immunodeficiency virus 1 [Yanagita 2011]
- 2-[tert-butyl[4-(trifluoromethyl)benzyl]amino]-2-oxoethyl 5-nitrofuran-2-carboxylate; Human immunodeficiency virus 1 [Yanagita 2011]
- 2-acetamido-N-(pyridin-2-yl)-5,6,7,8-tetrahydro-4H-cyclohepta[b]thiophene-3-carboxamide; Human immunodeficiency virus type 1 group M subtype B [Corona 2016]
- 2-amino-2-oxoethyl 5-nitrofuran-2-carboxylate; Human immunodeficiency virus 1 [Yanagita 2011]
- 2-amino-5,6,7,8-tetrahydro-4H-cyclohepta[b]thiophene-3-carboxamide; Human immunodeficiency virus 1 [Beilhartz 2010, Ilina 2012]
- 2-amino-N-(pyridin-2-yl)-5,6,7,8-tetrahydro-4H-cyclohepta[b]thiophene-3-carboxamide; Human immunodeficiency virus type 1 group M subtype B [Corona 2016]
- 2-benzamido-N-(pyridin-2-yl)-5,6,7,8-tetrahydro-4H-cyclohepta[b]thiophene-3-carboxamide; Human immunodeficiency virus type 1 group M subtype B [Corona 2016]
- 2-hydroxy-(4H)-isoquinoline-1,3-dione (inhibits RNase H in vitro with submicromolar potency); Human immunodeficiency virus 1 [Ilina 2012]
- 2-hydroxy-4-(2-phenyl)ethylisoquinoline-1,3(2H,4H)-dione (enol-form); Human Immunodeficiency Virus [Billamboz 2011a]
- 2-hydroxy-4-(3-phenyl)propylisoquinoline-1,3(2H,4H)-dione (mixture of th mixed ketoenol forms or keto-form); Human Immunodeficiency Virus [Billamboz 2011a]
- 2-hydroxy-4-(4-methylbenzyl)isoquinoline-1,3(2H,4H)-dione (mixture of th mixed ketoenol forms or keto-form); Human Immunodeficiency Virus [Billamboz 2011a]
- 2-hydroxy-4-(4-trifluoromethylbenzyl)isoquinoline-1,3(2H-4H)-dione (keto-form); Human Immunodeficiency Virus [Billamboz 2011a]
- 2-hydroxy-4-butylisoquinoline-1,3(2H,4H)-dione (mixture of th mixed ketoenol forms or keto-form); Human Immunodeficiency Virus [Billamboz 2011a]
- 2-hydroxy-4-ethylisoquinoline-1,3(2H,4H)-dione; Human Immunodeficiency Virus [Billamboz 2011a]
- 2-hydroxy-4-isopropylisoquinoline-1,3(2H,4H)-dione; Human Immunodeficiency Virus [Billamboz 2011a]
- 2-hydroxy-4-methoxycarbonylisoquinoline-1,3(2H, 4H)-dione (inhibits RNase H in vitro with nanomolar potency); Human immunodeficiency virus 1 [Ilina 2012]
- 2-hydroxy-4-methoxycarbonylisoquinoline-1,3(2H,4H)-dione (shows antiviral activity); Moloney murine leukemia virus [Billamboz 2011b]
- 2-hydroxy-4-methylisoquinoline-1,3(2H,4H)-dione; Human Immunodeficiency Virus, Moloney murine leukemia virus [Billamboz 2011a, Billamboz 2011b]
- 2-hydroxy-4-pentylisoquinoline-1,3(2H,4H)-dione; Human Immunodeficiency Virus [Billamboz 2011a]
- 2-hydroxy-4-propylisoquinoline-1,3(2H,4H)-dione; Human Immunodeficiency Virus [Billamboz 2011a]
- 2-hydroxy-6-methoxy-N-(3-(pyridin-2-ylcarbamoyl)-5,6,7,8-tetrahydro-4H-cyclohepta[b]thiophen-2-yl)nicotinamide; Human immunodeficiency virus type 1 group M subtype B [Corona 2016]
- 2-hydroxy-6-phenylisoquinoline-1,3(2H,4H)-dione; Human immunodeficiency virus 1 [Kankanala 2017]
- 2-hydroxyisoquinoline-1,3(2H,4H)-dione; Human Immunodeficiency Virus, Moloney murine leukemia virus, Human immunodeficiency virus 1 [Billamboz 2011a, Billamboz 2011b, Beilhartz 2010, Velthuisen 2014, Zheng 2012]
- 2-hydroxyisoquinoline-1,3(2H,4H)-dione (an active site directed inhibitor, stabilizes RH domain helix E); Human immunodeficiency virus 1 [Zheng 2016]
- 2-hydroxyisoquinoline-1,3(2H,4H)-dione (inhibition of enzymatic activity, but no antiviral effect); Human immunodeficiency virus 1 [Kirschberg 2009]
- 2-hydroxyisoquinoline-1,3(2H,4H)-dione magnesium complex; Moloney murine leukemia virus [Billamboz 2011b]
- 2-oxo-2-(1,2,3,4-tetrahydronaphthalen-1-ylamino)ethyl 5-nitrofuran-2-carboxylate; Human immunodeficiency virus 1 [Yanagita 2011]
- 2-oxo-2-(phenylamino)ethyl dibenzylcarbamodithioate; Human immunodeficiency virus 1 [Ilina 2012]
- 2-oxo-2-(propan-2-yloxy)ethyl 5-nitrofuran-2-carboxylate; Human immunodeficiency virus 1 [Yanagita 2011]
- 2-oxo-2-(tetrahydrofuran-2-ylamino)ethyl 5-nitrofuran-2-carboxylate; Human immunodeficiency virus 1 [Yanagita 2011]
- 2-oxo-2-[(2,3,4-trichlorophenyl)amino]ethyl benzyl(phenyl)carbamodithioate; Human immunodeficiency virus 1 [Di Grandi 2010]
- 2-oxo-2-[(2,3,4-trichlorophenyl)amino]ethyl dibenzylcarbamodithioate; Human immunodeficiency virus 1 [Di Grandi 2010]
- 2-oxo-2-[(2-phenylpropan-2-yl)amino]ethyl 5-nitrofuran-2-carboxylate; Human immunodeficiency virus 1 [Yanagita 2011]
- 3'-((1-hydroxy-3-methyl-2,6-dioxo-1,2,3,6-tetrahydropyrimidin-4-yl)amino)-[1,1'-biphenyl]-3-carbonitrile; Human immunodeficiency virus 1 [Tang 2016]
- 3'-((1-hydroxy-3-methyl-2,6-dioxo-1,2,3,6-tetrahydropyrimidin-4-yl)amino)-[1,1'-biphenyl]-4-carbonitrile; Human immunodeficiency virus 1 [Tang 2016]
- 3'-((1-hydroxy-3-methyl-2,6-dioxo-1,2,3,6-tetrahydropyrimidin-4-yl)oxy)-[1,1'-biphenyl]-3-carbonitrile; Human immunodeficiency virus 1 [Tang 2016]
- 3'-((1-hydroxy-3-methyl-2,6-dioxo-1,2,3,6-tetrahydropyrimidin-4-yl)oxy)-[1,1'-biphenyl]-4-carbonitrile; Human immunodeficiency virus 1 [Tang 2016]
- 3'-[(E)-[2-(3,4,5-trihydroxybenzoyl)hydrazinylidene]methyl]biphenyl-4-carboxylic acid; Human immunodeficiency virus 1 [Ilina 2012]
- 3,3-dimethyl-2-oxobutyl 5-nitrofuran-2-carboxylate; Human immunodeficiency virus 1 [Yanagita 2011]
- 3,4-dihydroxy-N'-[(E)-(2-methoxynaphthalen-1-yl)methylidene]benzohydrazide; Human immunodeficiency virus 1 [Beilhartz 2010]
- 3,9,11,14,15-pentahydroxy-7-methoxy-10-methyl-5,6-dihydrobenzo[9,10]tetrapheno[2,3-c]furan-1,8,13(3H)-trione; Human immunodeficiency virus 1 [Chung 2011]
- 3-(benzyloxy)-6-((2'-methoxy-[1,1'-biphenyl]-2-yl)oxy)-1-methylpyrimidine-2,4(1H,3H)-dione; Human immunodeficiency virus 1 [Tang 2016]
- 3-(furan-2-yl)-4-(4-methoxybenzyl)-5-[[4-(trifluoromethyl)benzyl]sulfanyl]-4H-1,2,4-triazole; Human immunodeficiency virus 1 [Di Grandi 2010]
- 3-(furan-2-yl)-4-phenyl-5-[[4-(trifluoromethyl)benzyl]sulfanyl]-4H-1,2,4-triazole; Human immunodeficiency virus 1 [Di Grandi 2010]
- 3-[2-(4-bromophenyl)-2-oxoethoxy]-1,8-dihydroxy-6-methylanthracene-9,10-dione; Human immunodeficiency virus 1 [Kharlamova 2009]
- 3-[4-(2-methyl-imidazo[4,5-c]pyridin-1-yl)-benzyl]-3H-benzothiazol-2-one; Human immunodeficiency virus 1 [Singh 2010]
- 3-cyclopentyl-1,4-dihydroxy-1,8-naphthyridin-2(1H)-one; Human immunodeficiency virus 1 [Su 2010]
- 3-hydroxy-1,5,6,7-tetrahydro-2H-cyclopenta[4,5]thieno[2,3-d]pyrimidine-2,4(3H)-dione; Human immunodeficiency virus 1 [Kankanala 2017]
- 3-hydroxy-1-methyl-6-((3-(pyrimidin-5-yl)phenyl)amino)-pyrimidine-2,4(1H,3H)-dione; Human immunodeficiency virus 1 [Tang 2016]
- 3-hydroxy-1-methyl-6-((3-(tetrahydrofuran-3-yl)phenyl)amino)-pyrimidine-2,4(1H,3H)-dione; Human immunodeficiency virus 1 [Tang 2016]
- 3-hydroxy-1-methyl-6-((4'-(trifluoromethyl)-[1,1'-biphenyl]-2-yl)-oxy)pyrimidine-2,4(1H,3H)-dione; Human immunodeficiency virus 1 [Tang 2016]
- 3-hydroxy-1-methyl-6-((4'-(trifluoromethyl)-[1,1'-biphenyl]-4-yl)-amino)pyrimidine-2,4(1H,3H)-dione; Human immunodeficiency virus 1 [Tang 2016]
- 3-hydroxy-1-methyl-6-((4'-(trifluoromethyl)-[1,1'-biphenyl]-4-yl)-oxy)pyrimidine-2,4(1H,3H)-dione; Human immunodeficiency virus 1 [Tang 2016]
- 3-hydroxy-1-methyl-6-((4'-methyl-[1,1'-biphenyl]-3-yl)amino)-pyrimidine-2,4(1H,3H)-dione; Human immunodeficiency virus 1 [Tang 2016]
- 3-hydroxy-1-methyl-6-((4'-methyl-[1,1'-biphenyl]-4-yl)amino)-pyrimidine-2,4(1H,3H)-dione; Human immunodeficiency virus 1 [Tang 2016]
- 3-hydroxy-1-methyl-6-(4-(pyridin-4-yl)phenoxy)pyrimidine-2,4-(1H,3H)-dione; Human immunodeficiency virus 1 [Tang 2016]
- 3-hydroxy-5,6,7,8-tetrahydrobenzo[4,5]thieno[2,3-d]pyrimidine-2,4(1H,3H)-dione; Human immunodeficiency virus 1 [Kankanala 2017]
- 3-hydroxy-5,6,7,8-tetrahydropyrido[4',3':4,5]thieno[2,3-d]pyrimidine-2,4(1H,3H)-dione hydrobromide; Human immunodeficiency virus 1 [Kankanala 2017]
- 3-hydroxy-5,6-dimethylthieno[2,3-d]pyrimidine-2,4(1H,3H)-dione; Human immunodeficiency virus 1 [Kankanala 2017]
- 3-hydroxy-5-methyl-2,4-dioxo-1,2,3,4-tetrahydrothieno[2,3-d]pyrimidine-6-carboxylic acid; Human immunodeficiency virus 1 [Kankanala 2017]
- 3-hydroxy-5-methylthieno[2,3-d]pyrimidine-2,4(1H,3H)-dione; Human immunodeficiency virus 1 [Kankanala 2017]
- 3-hydroxy-5-phenylthieno[2,3-d]pyrimidine-2,4(1H,3H)-dione; Human immunodeficiency virus 1 [Kankanala 2017]
- 3-hydroxy-6-((2'-hydroxy-[1,1'-biphenyl]-2-yl)oxy)-1-methylpyrimidine-2,4(1H,3H)-dione; Human immunodeficiency virus 1 [Tang 2016]
- 3-hydroxy-6-((2'-hydroxy-[1,1'-biphenyl]-4-yl)amino)pyrimidine-2,4(1H,3H)-dione; Human immunodeficiency virus 1 [Tang 2016]
- 3-hydroxy-6-((2'-methoxy-[1,1'-biphenyl]-3-yl)amino)-1-methylpyrimidine-2,4(1H,3H)-dione; Human immunodeficiency virus 1 [Tang 2016]
- 3-hydroxy-6-((2'-methoxy-[1,1'-biphenyl]-3-yl)oxy)-1-methylpyrimidine-2,4(1H,3H)-dione; Human immunodeficiency virus 1 [Tang 2016]
- 3-hydroxy-6-((2'-methoxy-[1,1'-biphenyl]-4-yl)amino)-1-methylpyrimidine-2,4(1H,3H)-dione; Human immunodeficiency virus 1 [Tang 2016]
- 3-hydroxy-6-((2'-methoxy-[1,1'-biphenyl]-4-yl)oxy)-1-methylpyrimidine-2,4(1H,3H)-dione; Human immunodeficiency virus 1 [Tang 2016]
- 3-hydroxy-6-((2-(trifluoromethyl)phenyl)thio)pyrimidine-2,4(1H,3H)-dione; Human immunodeficiency virus 1 [Wang 2018a]
- 3-hydroxy-6-((2-methoxyphenyl)thio)pyrimidine-2,4(1H,3H)-dione; Human immunodeficiency virus 1 [Wang 2018a]
- 3-hydroxy-6-((3'-(trifluoromethyl)-[1,1'-biphenyl]-3-yl)methyl)pyrimidine-2,4(1H,3H)-dione; Human immunodeficiency virus 1 [Wang 2018b]
- 3-hydroxy-6-((3'-(trifluoromethyl)-[1,1'-biphenyl]-3-yl)thio)pyrimidine-2,4(1H,3H)-dione; Human immunodeficiency virus 1 [Wang 2018a]
- 3-hydroxy-6-((3'-(trifluoromethyl)-[1,1'-biphenyl]-4-yl)methyl)pyrimidine-2,4(1H,3H)-dione; Human immunodeficiency virus 1 [Wang 2018b]
- 3-hydroxy-6-((3'-(trifluoromethyl)-[1,1'-biphenyl]-4-yl)thio)pyrimidine-2,4(1H,3H)-dione; Human immunodeficiency virus 1 [Wang 2018a]
- 3-hydroxy-6-((3'-hydroxy-[1,1'-biphenyl]-3-yl)oxy)-1-methylpyrimidine-2,4(1H,3H)-dione; Human immunodeficiency virus 1 [Tang 2016]
- 3-hydroxy-6-((3'-hydroxy-[1,1'-biphenyl]-4-yl)amino)pyrimidine-2,4(1H,3H)-dione; Human immunodeficiency virus 1 [Tang 2016]
- 3-hydroxy-6-((3'-methoxy-[1,1'-biphenyl]-2-yl)oxy)-1-methylpyrimidine-2,4(1H,3H)-dione; Human immunodeficiency virus 1 [Tang 2016]
- 3-hydroxy-6-((3'-methoxy-[1,1'-biphenyl]-3-yl)amino)-1-methylpyrimidine-2,4(1H,3H)-dione; Human immunodeficiency virus 1 [Tang 2016]
- 3-hydroxy-6-((3'-methoxy-[1,1'-biphenyl]-3-yl)oxy)-1-methylpyrimidine-2,4(1H,3H)-dione; Human immunodeficiency virus 1 [Tang 2016]
- 3-hydroxy-6-((3'-methoxy-[1,1'-biphenyl]-4-yl)amino)-1-methylpyrimidine-2,4(1H,3H)-dione; Human immunodeficiency virus 1 [Tang 2016]
- 3-hydroxy-6-((3'-methoxy-[1,1'-biphenyl]-4-yl)amino)-pyrimidine-2,4(1H,3H)-dione; Human immunodeficiency virus 1 [Tang 2016]
- 3-hydroxy-6-((3'-methoxy-[1,1'-biphenyl]-4-yl)oxy)-1-methylpyrimidine-2,4(1H,3H)-dione; Human immunodeficiency virus 1 [Tang 2016]
- 3-hydroxy-6-((3'-methoxy-[1,1'-biphenyl]-4-yl)thio)pyrimidine-2,4(1H,3H)-dione; Human immunodeficiency virus 1 [Wang 2018a]
- 3-hydroxy-6-((3-(trifluoromethyl)phenyl)thio)pyrimidine-2,4(1H,3H)-dione; Human immunodeficiency virus 1 [Wang 2018a]
- 3-hydroxy-6-((3-methoxyphenyl)thio)pyrimidine-2,4(1H,3H)-dione; Human immunodeficiency virus 1 [Wang 2018a]
- 3-hydroxy-6-((4'-(trifluoromethyl)-[1,1'-biphenyl]-2-yl)thio)pyrimidine-2,4(1H,3H)-dione; Human immunodeficiency virus 1 [Wang 2018a]
- 3-hydroxy-6-((4'-(trifluoromethyl)-[1,1'-biphenyl]-3-yl)thio)pyrimidine-2,4(1H,3H)-dione; Human immunodeficiency virus 1 [Wang 2018a]
- 3-hydroxy-6-((4'-(trifluoromethyl)-[1,1'-biphenyl]-4-yl)methyl)pyrimidine-2,4(1H,3H)-dione; Human immunodeficiency virus 1 [Wang 2018b]
- 3-hydroxy-6-((4'-(trifluoromethyl)-[1,1'-biphenyl]-4-yl)thio)pyrimidine-2,4(1H,3H)-dione; Human immunodeficiency virus 1 [Wang 2018a]
- 3-hydroxy-6-((4'-hydroxy-[1,1'-biphenyl]-3-yl)amino)-1-methylpyrimidine-2,4(1H,3H)-dione; Human immunodeficiency virus 1 [Tang 2016]
- 3-hydroxy-6-((4'-hydroxy-[1,1'-biphenyl]-4-yl)amino)pyrimidine-2,4(1H,3H)-dione; Human immunodeficiency virus 1 [Tang 2016]
- 3-hydroxy-6-((4'-hydroxy-[1,1'-biphenyl]-4-yl)oxy)-1-methylpyrimidine-2,4(1H,3H)-dione; Human immunodeficiency virus 1 [Tang 2016]
- 3-hydroxy-6-((4'-hydroxy-[1,1'-biphenyl]-4-yl)thio)pyrimidine-2,4(1H,3H)-dione; Human immunodeficiency virus 1 [Wang 2018a]
- 3-hydroxy-6-((4'-methoxy-[1,1'-biphenyl]-2-yl)oxy)-1-methylpyrimidine-2,4(1H,3H)-dione; Human immunodeficiency virus 1 [Tang 2016]
- 3-hydroxy-6-((4'-methoxy-[1,1'-biphenyl]-3-yl)amino)-1-methylpyrimidine-2,4(1H,3H)-dione; Human immunodeficiency virus 1 [Tang 2016]
- 3-hydroxy-6-((4'-methoxy-[1,1'-biphenyl]-3-yl)amino)-pyrimidine-2,4(1H,3H)-dione; Human immunodeficiency virus 1 [Tang 2016]
- 3-hydroxy-6-((4'-methoxy-[1,1'-biphenyl]-3-yl)oxy)-1-methylpyrimidine-2,4(1H,3H)-dione; Human immunodeficiency virus 1 [Tang 2016]
- 3-hydroxy-6-((4'-methoxy-[1,1'-biphenyl]-4-yl)amino)-1-methylpyrimidine-2,4(1H,3H)-dione; Human immunodeficiency virus 1 [Tang 2016]
- 3-hydroxy-6-((4'-methoxy-[1,1'-biphenyl]-4-yl)oxy)-1-methylpyrimidine-2,4(1H,3H)-dione; Human immunodeficiency virus 1 [Tang 2016]
- 3-hydroxy-6-((4'-methoxy-[1,1'-biphenyl]-4-yl)thio)pyrimidine-2,4(1H,3H)-dione; Human immunodeficiency virus 1 [Wang 2018a]
- 3-hydroxy-6-((4'-methyl-[1,1'-biphenyl]-4-yl)amino)pyrimidine-2,4(1H,3H)-dione; Human immunodeficiency virus 1 [Tang 2016]
- 3-hydroxy-6-((4-(trifluoromethyl)phenyl)thio)pyrimidine-2,4(1H,3H)-dione; Human immunodeficiency virus 1 [Wang 2018a]
- 3-hydroxy-6-((4-hydroxyphenyl)thio)pyrimidine-2,4(1H,3H)-dione; Human immunodeficiency virus 1 [Wang 2018a]
- 3-hydroxy-6-((4-methoxyphenyl)thio)pyrimidine-2,4(1H,3H)-dione; Human immunodeficiency virus 1 [Wang 2018a]
- 3-hydroxy-6-((4-nitrophenyl)thio)pyrimidine-2,4(1H,3H)-dione; Human immunodeficiency virus 1 [Wang 2018a]
- 3-hydroxy-6-((40-methyl-[1,1'-biphenyl]-4-yl)thio)pyrimidine-2,4(1H,3H)-dione; Human immunodeficiency virus 1 [Wang 2018a]
- 3-hydroxy-6-(4'-(trifluoromethyl)-[1,10-biphenyl]-4-carbonyl)pyrimidine-2,4(1H,3H)-dione; Human immunodeficiency virus 1 [Tang 2019]
- 3-hydroxy-6-(4'-methoxy-[1,10-biphenyl]-4-carbonyl)pyrimidine-2,4(1H,3H)-dione; Human immunodeficiency virus 1 [Tang 2019]
- 3-hydroxy-6-(4-(trifluoromethyl)benzoyl)pyrimidine-2,4(1H,3H)-dione; Human immunodeficiency virus 1 [Tang 2019]
- 3-hydroxy-6-(4-methylbenzoyl)pyrimidine-2,4(1H,3H)-dione; Human immunodeficiency virus 1 [Tang 2019]
- 3-hydroxy-6-(40-methyl-[1,10-biphenyl]-4-carbonyl)pyrimidine-2,4(1H,3H)-dione; Human immunodeficiency virus 1 [Tang 2019]
- 3-hydroxy-6-(naphthalen-1-ylthio)pyrimidine-2,4(1H,3H)-dione; Human immunodeficiency virus 1 [Wang 2018a]
- 3-hydroxy-6-(p-tolylthio)pyrimidine-2,4(1H,3H)-dione; Human immunodeficiency virus 1 [Wang 2018a]
- 3-hydroxy-6-(phenylthio)pyrimidine-2,4(1H,3H)-dione; Human immunodeficiency virus 1 [Wang 2018a]
- 3-hydroxy-6-phenylthieno [3,2-d]pyrimidine-2,4(1H,3H)-dione; Human immunodeficiency virus 1 [Kankanala 2017]
- 3-hydroxy-6-phenylthieno[2,3-d]pyrimidine-2,4(1H,3H)-dione; Human immunodeficiency virus 1 [Kankanala 2017]
- 3-hydroxy-7-phenylquinazoline-2,4(1H,3H)-dione; Human immunodeficiency virus 1 [Kankanala 2017]
- 3-hydroxythieno[2,3-d]pyrimidine-2,4(1H,3H)-dione; Human immunodeficiency virus 1 [Kankanala 2017]
- 4'-((1-hydroxy-3-methyl-2,6-dioxo-1,2,3,6-tetrahydropyrimidin-4-yl)amino)-[1,1'-biphenyl]-3-carbonitrile; Human immunodeficiency virus 1 [Tang 2016]
- 4'-((1-hydroxy-3-methyl-2,6-dioxo-1,2,3,6-tetrahydropyrimidin-4-yl)amino)-[1,1'-biphenyl]-4-carbonitrile; Human immunodeficiency virus 1 [Tang 2016]
- 4'-((1-hydroxy-3-methyl-2,6-dioxo-1,2,3,6-tetrahydropyrimidin-4-yl)oxy)-[1,1'-biphenyl]-3-carbonitrile; Human immunodeficiency virus 1 [Tang 2016]
- 4'-((1-hydroxy-3-methyl-2,6-dioxo-1,2,3,6-tetrahydropyrimidin-4-yl)oxy)-[1,1'-biphenyl]-4-carbonitrile; Human immunodeficiency virus 1 [Tang 2016]
- 4'-((3-(ethoxymethyl)-1-hydroxy-5-methyl-2,6-dioxo-1,2,3,6-tetrahydropyrimidin-4-yl)methyl)-[1,1'-biphenyl]-4-carbonitrile; Human immunodeficiency virus 1 [Wang 2018b]
- 4'-(1-hydroxy-2,6-dioxo-1,2,3,6-tetrahydropyrimidine-4-carbonyl)-[1,1'-biphenyl]-4-carbonitrile; Human immunodeficiency virus 1 [Tang 2019]
- 4-((4'-amino-[1,1'-biphenyl]-4-yl)amino)-1-hydroxy-1,8-naphthyridin-2(1H)-one; Human immunodeficiency virus type 1 group M subtype B [Boyer 2018]
- 4-(([1,1'-biphenyl]-4-ylmethyl)amino)-1-hydroxypyrido[2,3-d]pyrimidin-2(1H)-one; Human immunodeficiency virus 1 [Velthuisen 2014]
- 4-((cyclopropylmethyl)amino)-1-hydroxypyrido[2,3-d]pyrimidin-2(1H)-one; Human immunodeficiency virus 1 [Velthuisen 2014]
- 4-(3-bromophenyl)-2,7-dihydroxy-5-methylcyclohepta-2,4,6-trien-1-one; Human immunodeficiency virus 1 [Murelli 2016]
- 4-(4,4-difluoropiperidin-1-yl)-1-hydroxypyrido[2,3-d]pyrimidin-2(1H)-one; Human immunodeficiency virus 1 [Velthuisen 2014]
- 4-(4-bromophenyl)-2,7-dihydroxy-5-methylcyclohepta-2,4,6-trien-1-one; Human immunodeficiency virus 1 [Murelli 2016]
- 4-(4-chlorophenyl)-2,7-dihydroxy-5-methylcyclohepta-2,4,6-trien-1-one; Human immunodeficiency virus 1 [Murelli 2016]
- 4-([1,1'-biphenyl]-4-carbonyl)-2,7-dihydroxy-5-methylcyclohepta-2,4,6-trien-1-one; Human immunodeficiency virus 1 [Murelli 2016]
- 4-([1,1'-biphenyl]-4-yl)-2,7-dihydroxy-5-methylcyclohepta-2,4,6-trien-1-one; Human immunodeficiency virus 1 [Murelli 2016]
- 4-([1,1'-biphenyl]-4-ylamino)-1-hydroxy-1,8-naphthyridin-2(1H)-one; Human immunodeficiency virus type 1 group M subtype B [Boyer 2018]
- 4-([1,1'-biphenyl]-4-ylamino)-1-hydroxypyrido[2,3-d]pyrimidin-2(1H)-one; Human immunodeficiency virus 1 [Velthuisen 2014]
- 4-([[4-benzyl-5-(furan-2-yl)-4H-1,2,4-triazol-3-yl]sulfanyl]methyl)pyridine; Human immunodeficiency virus 1 [Di Grandi 2010]
- 4-([[4-benzyl-5-(thiophen-2-yl)-4H-1,2,4-triazol-3-yl]sulfanyl]methyl)pyridine; Human immunodeficiency virus 1 [Ilina 2012]
- 4-([[4-benzyl-5-(thiophen-2-yl)-4H-1,2,4-triazol-3-yl]sulfanyl]methyl)pyridine inhibitor indentified by FRET-based high-throughput screening assay; Human immunodeficiency virus 1 [Di Grandi 2010]
- 4-(cyclohexanecarbonyl)-2,7-dihydroxy-5-methylcyclohepta-2,4,6-trien-1-one; Human immunodeficiency virus 1 [Murelli 2016]
- 4-(cyclohexylacetyl)-2,7-dihydroxy-5-methylcyclohepta-2,4,6-trien-1-one; Human immunodeficiency virus 1 [Murelli 2016]
- 4-[1-4-[(4-fluorophenyl)methyl]-7-[N-(3-chloroprop-1-yl)-piperazin-1-yl]-4-(1H)-quinolinon-3-yl]-2-hydroxy-4-oxo-2-butenoic acid ethyl ester (35% inhibition at 0.01 mM); Human immunodeficiency virus 1 [Costi 2014]
- 4-[1-[(4-fluorophenyl)methyl]-7-(dimethylamino)-4-(1H)-quinolinon-3-yl]-2-hydroxy-4-oxo-2-butenoic acid (72% inhibition at 0.01 mM); Human immunodeficiency virus 1 [Costi 2014]
- 4-[1-[(4-fluorophenyl)methyl]-7-(dimethylamino)-4-(1H)-quinolinon-3-yl]-2-hydroxy-4-oxo-2-butenoic acid ethyl ester (26% inhibition at 0.01 mM); Human immunodeficiency virus 1 [Costi 2014]
- 4-[1-[(4-fluorophenyl)methyl]-7-(morpholin-4-yl)-4-(1H)-quinolinon-3-yl]-2-hydroxy-4-oxo-2-butenoic acid ethyl ester (0.7% inhibition at 0.01 mM); Human immunodeficiency virus 1 [Costi 2014]
- 4-[1-[(4-fluorophenyl)methyl]-7-(N-acetylpiperazin-1-yl)-4-(1H)-quinolinon-3-yl]-2-hydroxy-4-oxo-2-butenoic acid (22% inhibition at 0.01 mM); Human immunodeficiency virus 1 [Costi 2014]
- 4-[1-[(4-fluorophenyl)methyl]-7-(N-acetylpiperazin-1-yl)-4-(1h)-quinolinon-3-yl]-2-hydroxy-4-oxo-2-butenoic acid ethyl ester (30% inhibition at 0.01 mM); Human immunodeficiency virus 1 [Costi 2014]
- 4-[1-[(4-fluorophenyl)methyl]-7-(N-ethylpiperazin-1-yl)-4-(1H)-quinolinon-3-yl]-2-hydroxy-4-oxo-2-butenoic acid (34% inhibition at 0.01 mM); Human immunodeficiency virus 1 [Costi 2014]
- 4-[1-[(4-fluorophenyl)methyl]-7-(N-ethylpiperazin-1-yl)-4-(1H)-quinolinon-3-yl]-2-hydroxy-4-oxo-2-butenoic acid ethyl ester (63% inhibition at 0.01 mM); Human immunodeficiency virus 1 [Costi 2014]
- 4-[1-[(4-fluorophenyl)methyl]-7-(N-methylpiperazin-1-yl)-4-(1H)-quinolinon-3-yl]-2-hydroxy-4-oxo-2-butenoic acid (44% inhibition at 0.01 mM); Human immunodeficiency virus 1 [Costi 2014]
- 4-[1-[(4-fluorophenyl)methyl]-7-(N-methylpiperazin-1-yl)-4-(1H)-quinolinon-3-yl]-2-hydroxy-4-oxo-2-butenoic acid ethyl ester (41% inhibition at 0.01 mM); Human immunodeficiency virus 1 [Costi 2014]
- 4-[1-[(4-fluorophenyl)methyl]-7-(piperazin-1-yl)-4-(1H)-quinolinon-3-yl]-2-hydroxy-4-oxo-2-butenoic acid (44% inhibition at 0.01 mM); Human immunodeficiency virus 1 [Costi 2014]
- 4-[1-[(4-fluorophenyl)methyl]-7-(piperazin-1-yl)-4-(1H)-quinolinon-3-yl]-2-hydroxy-4-oxo-2-butenoic acid ethyl ester (18% inhibition at 0.01 mM); Human immunodeficiency virus 1 [Costi 2014]
- 4-[1-[(4-fluorophenyl)methyl]-7-(thiomorpholin-1-yl)-4-(1H)-quinolinon-3-yl]-2-hydroxy-4-oxo-2-butenoic acid (74% inhibition at 0.01 mM); Human immunodeficiency virus 1 [Costi 2014]
- 4-[1-[(4-fluorophenyl)methyl]-7-[N-(3-chloroprop-1-yl)piperazin-1-yl]-4-(1H)-quinolinon-3-yl]-2-hydroxy-4-oxo-2-butenoic acid (78% inhibition at 0.01 mM); Human immunodeficiency virus 1 [Costi 2014]
- 4-[5-(benzoylamino)thien-2-yl]-2,4-dioxobutanoic acid; Human immunodeficiency virus 1 [Ilina 2012]
- 4-[5-(benzoylamino)thiophen-2-yl]-2,4-dioxobutanoic acid; Human immunodeficiency virus 1 [Ilina 2012]

References:
[Di Grandi 2010] Di Grandi, M.; Olson, M.; Prashad, A.S.; Bebernitz, G.; Luckay, A.; Mullen, S.; Hu, Y.; Krishnamurthy, G.; Pitts, K.; OConnell, J. Small molecule inhibitors of HIV RT Ribonuclease H (2010), Bioorg. Med. Chem. Lett., 20, 398-402.
[Kharlamova 2009] Kharlamova, T. Synthesis of phenacyl derivatives of frangula-emodin and their HIV-1 RNase H activity (2009), Chem. Nat. Compd., 45, 500-502.
[Kirschberg 2009] Kirschberg, T.A.; Balakrishnan, M.; Squires, N.H.; Barnes, T.; Brendza, K.M.; Chen, X.; Eisenberg, E.J.; Jin, W.; Kutty, N.; Leavitt, S.; Liclican, A.; Liu, Q.; Liu, X.; Mak, J.; Perry, J.K.; Wang, M.; Watkins, W.J.; Lansdon, E.B. RNase H active site inhibitors of human immunodeficiency virus type 1 reverse transcriptase: design, biochemical activity, and structural information (2009), J. Med. Chem., 52, 5781-5784.
[Yanagita 2011] Yanagita, H.; Urano, E.; Matsumoto, K.; Ichikawa, R.; Takaesu, Y.; Ogata, M.; Murakami, T.; Wu, H.; Chiba, J.; Komano, J.; Hoshino, T. Structural and biochemical study on the inhibitory activity of derivatives of 5-nitro-furan-2-carboxylic acid for RNase H function of HIV-1 reverse transcriptase (2011), Bioorg. Med. Chem., 19, 816-825.
[Kumar 2010] Kumar, A. Binding of dumbbell oligonucleotides to MoMuLV reverse transcriptase: inhibitory properties of RNase H activity (2010), E-J. Chem., 7, 701-708.
[Billamboz 2011a] Billamboz, M.; Bailly, F.; Lion, C.; Calmels, C.; Andreola, M.L.; Witvrouw, M.; Christ, F.; Debyser, Z.; De Luca, L.; Chimirri, A.; Cotelle, P. 2-hydroxyisoquinoline-1,3(2H,4H)-diones as inhibitors of HIV-1 integrase and reverse transcriptase RNase H domain: influence of the alkylation of position 4 (2011), Eur. J. Med. Chem., 46, 535-546.
[Esposito 2011] Esposito, F.; Kharlamova, T.; Distinto, S.; Zinzula, L.; Cheng, Y.C.; Dutschman, G.; Floris, G.; Markt, P.; Corona, A.; Tramontano, E. Alizarine derivatives as new dual inhibitors of the HIV-1 reverse transcriptase-associated DNA polymerase and RNase H activities effective also on the RNase H activity of non-nucleoside resistant reverse transcriptases (2011), FEBS J., 278, 1444-1457.
[Billamboz 2011b] Billamboz, M.; Bailly, F.; Lion, C.; Touati, N.; Vezin, H.; Calmels, C.; Andreola, M.; Christ, F.; Debyser, Z.; Cotelle, P. Magnesium chelating 2-hydroxyisoquinoline-1,3(2H, 4H)-diones, as inhibitors of HIV-1 integrase and/or the HIV-1 reverse transcriptase ribonuclease H domain: Discovery of a novel selective inhibitor of the ribonuclease H function (2011), J. Med. Chem., 54, 1812-1824.
[Chung 2011] Chung, S.; Himmel, D.; Jiang, J.; Wojtak, K.; Bauman, J.; Rausch, J.; Wilson, J.; Beutler, J.; Thomas, C.; Arnold, E.; Le Grice, S. Synthesis, activity, and structural analysis of novel alpha-hydroxytropolone inhibitors of human immunodeficiency virus reverse transcriptase-associated ribonuclease H (2011), J. Med. Chem., 54, 4462-4473.
[Su 2010] Su, H.P.; Yan, Y.; Prasad, G.S.; Smith, R.F.; Daniels, C.L.; Abeywickrema, P.D.; Reid, J.C.; Loughran, H.M.; Kornienko, M.; Sharma, S.; Grobler, J.A.; Xu, B.; Sardana, V.; Allison, T.J.; Williams, P.D.; Darke, P.L.; Hazuda, D.J.; Munshi, S. Structural basis for the inhibition of RNase H activity of HIV-1 reverse transcriptase by RNase H active site-directed inhibitors (2010), J. Virol., 84, 7625-7633.
[Singh 2010] Singh, K.; Marchand, B.; Kirby, K.; Michailidis, E.; Sarafianos, S. Structural aspects of drug resistance and inhibition of HIV-1 reverse transcriptase (2010), Viruses, 2, 606-638.
[Beilhartz 2010] Beilhartz, G.; Goette, M. HIV-1 ribonuclease H: structure, catalytic mechanism and inhibitors (2010), Viruses, 2, 900-926.
[Ilina 2012] Ilina, T.; Labarge, K.; Sarafianos, S.G.; Ishima, R.; Parniak, M.A. Inhibitors of HIV-1 reverse transcriptase-associated ribonuclease H activity (2012), Biology, 1, 521-541.
[Velthuisen 2014] Velthuisen, E.J.; Johns, B.A.; Gerondelis, P.; Chen, Y.; Li, M.; Mou, K.; Zhang, W.; Seal, J.W.; Hightower, K.E.; Miranda, S.R.; Brown, K.; Leesnitzer, L. Pyridopyrimidinone inhibitors of HIV-1 RNase H (2014), Eur. J. Med. Chem., 83, 609-616.
[Costi 2014] Costi, R.; Metifiot, M.; Chung, S.; Cuzzucoli Crucitti, G.; Maddali, K.; Pescatori, L.; Messore, A.; Madia, V.N.; Pupo, G.; Scipione, L.; Tortorella, S.; Di Leva, F.S.; Cosconati, S.; Marinelli, L.; Novellino, E.; Le Grice, S.F.; Corona, A.; Pommier, Y.; Marchand, C.; Di Santo, R. Basic quinolinonyl diketo acid derivatives as inhibitors of HIV integrase and their activity against RNase H function of reverse transcriptase (2014), J. Med. Chem., 57, 3223-3234.
[Zheng 2012] Zheng, X.; Mueller, G.A.; DeRose, E.F.; London, R.E. Metal and ligand binding to the HIV-RNase H active site are remotely monitored by Ile556 (2012), Nucleic Acids Res., 40, 10543-10553.
[Corona 2016] Corona, A.; Desantis, J.; Massari, S.; Distinto, S.; Masaoka, T.; Sabatini, S.; Esposito, F.; Manfroni, G.; Maccioni, E.; Cecchetti, V.; Pannecouque, C.; Le Grice, S.; Tramontano, E.; Tabarrini, O. Studies on cycloheptathiophene-3-carboxamide derivatives as allosteric HIV-1 ribonuclease H inhibitors (2016), ChemMedChem, 11, 1709-1720 .
[Kankanala 2017] Kankanala, J.; Kirby, K.A.; Huber, A.D.; Casey, M.C.; Wilson, D.J.; Sarafianos, S.G.; Wang, Z. Design, synthesis and biological evaluations of N-hydroxy thienopyrimidine-2,4-diones as inhibitors of HIV reverse transcriptase-associated RNase H (2017), Eur. J. Med. Chem., 141, 149-161 .
[Wang 2018a] Wang, L.; Tang, J.; Huber, A.D.; Casey, M.C.; Kirby, K.A.; Wilson, D.J.; Kankanala, J.; Xie, J.; Parniak, M.A.; Sarafianos, S.G.; Wang, Z. 6-Arylthio-3-hydroxypyrimidine-2,4-diones potently inhibited HIV reverse transcriptase-associated RNase H with antiviral activity (2018), Eur. J. Med. Chem., 156, 652-665 .
[Wang 2018b] Wang, L.; Tang, J.; Huber, A.D.; Casey, M.C.; Kirby, K.A.; Wilson, D.J.; Kankanala, J.; Parniak, M.A.; Sarafianos, S.G.; Wang, Z. 6-Biphenylmethyl-3-hydroxypyrimidine-2,4-diones potently and selectively inhibited HIV reverse transcriptase-associated RNase H (2018), Eur. J. Med. Chem., 156, 680-691 .
[Tang 2019] Tang, J.; Do, H.T.; Huber, A.D.; Casey, M.C.; Kirby, K.A.; Wilson, D.J.; Kankanala, J.; Parniak, M.A.; Sarafianos, S.G.; Wang, Z. Pharmacophore-based design of novel 3-hydroxypyrimidine-2,4-dione subtypes as inhibitors of HIV reverse transcriptase-associated RNase H tolerance of a nonflexible linker (2019), Eur. J. Med. Chem., 166, 390-399 .
[Tang 2016] Tang, J.; Liu, F.; Nagy, E.; Miller, L.; Kirby, K.A.; Wilson, D.J.; Wu, B.; Sarafianos, S.G.; Parniak, M.A.; Wang, Z. 3-Hydroxypyrimidine-2,4-diones as selective active site inhibitors of HIV reverse transcriptase-associated RNase H design, synthesis, and biochemical evaluations (2016), J. Med. Chem., 59, 2648-2659 .
[Boyer 2018] Boyer, P.L.; Smith, S.J.; Zhao, X.Z.; Das, K.; Gruber, K.; Arnold, E.; Burke, T.R.; Hughes, S.H. Developing and evaluating inhibitors against the RNase H active site of HIV-1 reverse transcriptase (2018), J. Virol., 92, e02203-17 .
[Murelli 2016] Murelli, R.P.; D'Erasmo, M.P.; Hirsch, D.R.; Meck, C.; Masaoka, T.; Wilson, J.A.; Zhang, B.; Pal, R.K.; Gallicchio, E.; Beutler, J.A.; Le Grice, S.F. Synthetic alpha-hydroxytropolones as inhibitors of HIV reverse transcriptase ribonuclease H activity (2016), MedChemComm, 7, 1783-1788 .
[Zheng 2016] Zheng, X.; Pedersen, L.C.; Gabel, S.A.; Mueller, G.A.; DeRose, E.F.; London, R.E. Unfolding the HIV-1 reverse transcriptase RNase H domain - how to lose a molecular tug-of-war (2016), Nucleic Acids Res., 44, 1776-1788 .